(R)-pantothenate biosynthesis in Pseudomonas putida (strain GB-1)

Class: Cofactor biosynthesis

Sub-pathway: (R)-pantothenate from (R)-pantoate and beta-alanine
Step 1 of 1: Pantothenate synthetase, gene panC (PputGB1_4699), UniProt B0KHW5, EC 6.3.2.1
  (R)-pantoate + beta-alanine + ATP = (R)-pantothenate + AMP + diphosphate + H(+) [RHEA:10912]
  Location: Cytoplasm
  Evidence for the pathway: by sequence model
